Level of organisation: Organ
Organ: testis
Component: process testosterone biosynthetic process (GO:0061370), object testosterone (CHEBI:17347), action decreased
Downstream events: Decrease, circulating testosterone levels; anogenital distance (AGD), decreased; Hypospadias, increased; Nipple retention (NR), increased
Taxa (evidence): Vertebrates (moderate), mammals (high)
Life stages: During development and at adulthood (high)
Sex: Male (high)

Name: Decrease, intratesticular testosterone levels
Key event 2298, AOP-Wiki

Part of:
- Decreased testosterone synthesis leading to short anogenital distance (AGD) in male (mammalian) offspring (AOP 307, as key event)
- Decreased testosterone synthesis leading to hypospadias in male (mammalian) offspring (AOP 570, as key event)
- Decreased testosterone synthesis leading to increased nipple retention (NR) in male (rodent) offspring (AOP 575, as key event)

How it works:
This KE refers to decreased testosterone biosynthesis in the testis (male); i.e. intratesticular testosterone levels. It is therefore considered distinct from KEs describing circulating testosterone levels, or levels in any other tissue or organ of vertebrate animals. It is also distinct from indirect cell-based assays measuring effects on testosterone synthesis, including in vitro Leydig cells.
In males, the testis is the primary site of testosterone biosynthesis via the steroidogenesis pathway – an enzymatic pathway converting cholesterol into all the downstream steroid hormones (Miller and Auchus 2010). In mammals, the Leydig cells are considered the primary site of steroidogenesis in the testis. Although generally correct, there is evidence to suggest the involvement of Sertoli cells during fetal stages in e.g. mouse and human testis, but with Leydig cells being sufficient in adult life (O’Donnell et al 2022).
Testicular testosterone synthesis is primarily regulated by the hypothalamic-pituitary-gonadal (HPG) axis, with Gonadotropin-releasing hormone (GnRH) from the hypothalamus controlling the secretion of Luteinizing hormone (LH) from the pituitary that ultimately binds to the LH receptors on Leydig cells to stimulate steroidogenesis. Notably, the timing of HPG axis activation during development varies between species. In humans, human chorionic gonadotropin (hCG) act similarly to LH and appear to be critical in stimulating testosterone synthesis in the fetal testis (Huhtaniemi 2025), whereas in the mouse, testosterone synthesis in the fetal testis appears to be independent of pituitary gonadotropins even though LH is detectable during late gestation (O’Shaughnessy et al 1998). Irrespective of testosterone being stimulated by gonadotropins or occurring de novo, however, it is essential for masculinization of the developing fetus, initiation of puberty, and maintain reproductive, and other, functions in adulthood.
Notably, intratesticular testosterone concentration is significantly higher than serum testosterone levels, typically ranging from 30- to 200-fold greater in mammals, including humans (Turner et al 1984; McLachlan et al 2002; Coviello et al 2004).

How it is measured or detected:
Testosterone levels can be quantified in testis tissue, in testis homogenate, or in supernatant following culture of testes tissue or advanced in vitro testis models. Methods include traditional immunoassays such as ELISA and RIA, advanced techniques like LC-MS/MS, and liquid scintillation spectrometry following radiolabeling (Shiraishi et al., 2008).

Taxonomic applicability:
This key event (KE) is applicable to all male vertebrates with testes that produce testosterone.

References:
Coviello, A.D., Bremner, W.J., Matsumoto, A.M., Herbst, K.L., Amory, J.K., Anawalt, B.D., Yan, X., Brown, T.R., Wright, W.W., Zirkin, B.R. and Jarow, J.P. (2004). Intratesticular Testosterone Concentrations Comparable With Serum Levels Are Not Sufficient to Maintain Normal Sperm Production in Men Receiving a Hormonal Contraceptive Regimen. J Androl, 25:931-938. https://doi.org/10.1002/j.1939-4640.2004.tb03164.x
Huhtaniemi, I.T. (2025). Luteinizing hormone receptor knockout mouse: What has it taught us? Andrology, In Press. https://doi.org/10.1111/andr.70000
McLachlan, R.I., O’Donnell, L., Stanton, P.G., Balourdos, G., Frydenberg, M., de Kretser, D.M. and Robertson, D.M. (2002). Effects of testosterone plus medroxyprogesterone acetate on semen quality, reproductive hormones, and germ cell populations in normal young men. J Clin Endocriol Metab, 87:546-556. https://doi.org/10.1210/jcem.87.2.8231
Miller, W.L. and Auchus, R.J. (2010). The Molecular Biology, Biochemistry, and Physiology of Human Steroidogenesis and Its Disorders. Endocr Rev, 32(1):81-151. https://doi.org/10.1210/er.2010-0013
O’Donnell, L., Whiley, P.A.F., and Loveland, K.L. (2022). Activin A and Sertoli Cells: Key to Fetal Testis Steroidogenesis. Front Endocrinol, 13:898876. https://doi.org/10.3389/fendo.2022.898876
O’Shaughnessy, P.J., Baker, P., Sohnius, U., Haavisto, A.M., Charlton, H.M. and Huhtaniemi, I. (1998). Fetal development of Leydig cell activity in the mouse is independent of pituitary gonadotroph function. Endocrinology, 139:1141-1146. https://doi.org/10.1210/endo.139.3.5788
Shiraishi, S., Lee, P. W. N., Leung, A., Goh, V. H. H., Swerdloff, R. S., & Wang, C. (2008). Simultaneous Measurement of Serum Testosterone and Dihydrotestosterone by Liquid Chromatography–Tandem Mass Spectrometry. Clinical Chemistry, 54(11), 1855–1863. https://doi.org/10.1373/clinchem.2008.103846
Turner, T.T., Jones, C.E., Howards, S.S., Ewing, L.L., Zegeye, B. and Gunsalus, G.L. (1984). On the androgen microenvironment of maturing spermatozoa. Endocrinology, 115:1925-1932. https://doi.org/10.1210/endo-115-5-1925